MNXR190396: HMR 0182

Reaction: decanoyl-CoA [side 1] = decanoyl-CoA [side 2]
Mass and charge balanced. Transport between compartments.
Compounds:
- decanoyl-CoA (MNXM1092836; chebi:61430), C31H50N7O17P3S, charge -4, SMILES CCCCCCCCCC(=O)SCCNC(=O)CCNC(=O)[C@H](O)C(C)(C)COP(=O)([O-])OP(=O)([O-])OC[C@H]1O[C@@H](N2C=NC3=C2N=CN=C3N)[C@H](O)[C@@H]1OP(=O)([O-])[O-]

The same reaction in each source database:
- BiGG HMR_0182 (HMR 0182): Decanoyl-CoA (n-C10:0CoA) [mitochondrion] = Decanoyl-CoA (n-C10:0CoA) [cytosol]
- ModelSEED rxn31606 (R_Intracellular_Decanoyl_CoA_transport_between_cytosol_and_peroxisome; R_Intracellular_Decanoyl_CoA_transport; R_cx_Trasport_C05274): Decanoyl-CoA [inside] = Decanoyl-CoA [outside]
- ModelSEED rxn31959 (R_Intracellular_Decanoyl_CoA_transport; TR_met436_c_p): Decanoyl-CoA [inside] = Decanoyl-CoA [outside]
- VMH HMR_0182: Decanoyl-CoA (n-C10:0CoA) [cytosol] => Decanoyl-CoA (n-C10:0CoA) [mitochondrion]
